Organisms with evidence: Chlamydomonas reinhardtii
Source: PlantCyc 17.0

Reactions in order:
1. nicotinamide + 5-phospho-α-D-ribose 1-pyrophosphate + H+ => β-nicotinamide D-ribonucleotide + pyrophosphate (EC 2.4.2.12)
   enzyme: nicotinamide phosphoribosyltransferase [Chlamydomonas reinhardtii], encoded by Cre03.g188800
2. H+ + β-nicotinamide D-ribonucleotide + ATP => NAD+ + pyrophosphate (EC 2.7.7.1)
   enzyme: nicotinamide mononucleotide adenylyltransferase [Chlamydomonas reinhardtii], encoded by Cre14.g626950
   enzyme: nicotinamide-nucleotide adenylyltransferase [Arabidopsis thaliana], encoded by AT5G55810

Genes (3): Cre03.g188800, Cre14.g626950, AT5G55810

Pathway name: NAD biosynthesis from nicotinamide

Identifier: NAD-BIOSYNTHESIS-III
Pathway class: NAD Biosynthesis
References: PMID 20838591, 2946387, 4356297, 11157928, 12446641

Summary:
Summary from MetaCyc: General Background Nicotinamide adenine dinucleotide (NAD) and its phosphorylated derivative, nicotinamide adenine dinucleotide phosphate (NADP) are two of the most important coenzymes in redox reactions in the cell. Generally, NAD is involved in catabolic reactions, while NADP is involved in anabolic reactions. Because of the positive charge on the nitrogen atom in the nicotinamide ring, the oxidized forms of these compounds are often depicted as NAD+ and NADP+, respectively. Most oxidation reactions in cells are accomplished by the removal of hydrogen atoms. In reactions where NAD or NADP participate, two hydrogen atoms are typically removed from the substrate. During the reduction of NAD+ (or NADP+) the molecule acquires two electrons and one proton, while the second proton is released into the medium. Thus a typical reaction involving NAD is in the form: NAD+ + 2H -> NADH + H+ Additional roles for NAD in the cell have been suggested, including involvement in transcriptional regulation, longevity, and age-associated diseases. In yeast, it has been shown that NAD affects longevity and transcriptional silencing through the regulation of the Sir2p family of NAD-dependent deacetylases [PMID 12648681, 14724176]. NAD is synthesised via two major pathways in both prokaryotic and eukaryotic systems; the de novo pathway, and the salvage pathway. In the prokaryotic de novo pathway, the nicotinate moiety of NAD is synthesized from aspartate (see NAD biosynthesis I (from aspartate), while in eukaryotes the de novo pathway starts with tryptophan (NAD biosynthesis II (from tryptophan)). About This Pathway Members of the family Pasteurellaceae do not poccess either the NAD de novo biosynthesis pathway or the NAD salvage pathway, and rely on the presence of NAD or related compounds in the growth medium. They have been classified into two distinct classes based on their specific requirement: members of the so called "V-factor-dependent" class, which includes the pathogen Haemophilus influenzae, require supplements in which the pyridine nucleotide source must possess an intact pyridine-ribose bond and the pyridine-carbonyl group must be amidated. Thus, they require either NAD, nicotineamide mononucleotide (NMN) or nicotinamide riboside (NR). On the other hand, members of the "V-factor-independent" class possess the enzyme nicotinamide phosphoribosyl transferase, which converts nicotinamide (NAm) to NMN, and are able to to synthesize NAD from NAm as well [PMID 2946387]. In 1973 Kasarov and Moat reported the presence of nicotinamide phosphoribosyltransferase in Haemophilus haemoglobinophilus [PMID 4356297]. Almost three decades later, Martin et al were able to clone the gene encoding the enzyme from pNAD1, a plasmid of [Haemophilus] ducreyi which confers V-factor independence on that strain [PMID 14742562, 11157928]. The presence of this gene, named nadV, was shown to confer V-factor independence on other strains, including Haemophilus influenzae and Actinobacillus pleuropneumoniae [PMID 11157928]. While a similar gene has not been found in Escherichia coli [PMID 12446641], genes with significant sequence homology were found in many other organisms, including the human pre-B-cell colony enhancing factor PBEF and the bacterial species Mycoplasma genitalium, Mycoplasma pneumoniae, Shewanella putrefaciens, Synechocystis sp., Deinococcus radiodurans, Pasteurella multocida, and Actinobacillus actinomycetemcomitans [PMID 11157928]. The human pre-B-cell colony enhancing factor has been purifed and shown to be a nicotinamide phosphoribosyltransferase [PMID 12555668, 15381699]. Unlike the reaction catalyzed by NadV, the second reaction in this pathway is not unique. It is part of an NAD salvage pathway found in many organsms including Escherichia coli (see NAD salvage pathway III). In these organisms the reaction is catalyzed by the fusion protein nicotinamide mononucleotide adenylyltransferase / ribosylnicotineamide kinase encoded by the nadR gene. In some cases, such as the case of [Haemophilus] ducreyi, both NadV and NadR exist simultaneously, and combined they catalyze this pathway [PMID 12446641]. Yet in other organisms the second reaction is catalyzed by a different protein, encoded by the nadM gene which (in these organisms) is usually found in the same operon as the nadV gene. nadM encodes a bifunctional enzyme similar to both archaeal nicotinamide mononucleotide adenylyltransferase and archaeal 'Nudix' (nucleoside diphosphate linked moiety X) hydrolases (enzymes that catalyze the hydrolysis of a phosphate from ADP sugars, such as ADP-D-ribose). It has been suggested that in these organisms this pathway is responsible for the recycling of endogenous nicotinamide, which may be generated by the hydrolysis of NAD to nicotinamide and ADP-ribose by a documented but not characterized enzyme [PMID 7768863, 16585762]. Such a pathway would provide an explanation for the Nudix hydrolase portion of the fusion protein.
